Organism: Methanosarcina acetivorans (strain ATCC 35395 / DSM 2834 / JCM 12185 / C2A)

Sub-pathway: 2-oxobutanoate from pyruvate
Step 1 of 3: Putative (R)-citramalate synthase CimA, gene cimA (MA_3793), UniProt Q8TJJ1, EC 2.3.3.21
  pyruvate + acetyl-CoA + H2O = (3R)-citramalate + CoA + H(+) [RHEA:19045]
  Evidence for the pathway: by sequence model

Sub-pathway: L-isoleucine from 2-oxobutanoate
Step 2 of 4: Ketol-acid reductoisomerase (NADP(+)), gene ilvC (MA_3790), UniProt Q8TJJ4, EC 1.1.1.86
  (2R)-2,3-dihydroxy-3-methylbutanoate + NADP(+) = (2S)-2-acetolactate + NADPH + H(+) [RHEA:22068]
  (2R,3R)-2,3-dihydroxy-3-methylpentanoate + NADP(+) = (S)-2-ethyl-2-hydroxy-3-oxobutanoate + NADPH + H(+) [RHEA:13493]
  Cofactors: Mg(2+)
  Function: Involved in the biosynthesis of branched-chain amino acids (BCAA). Catalyzes an alkyl-migration followed by a ketol-acid reduction of (S)-2-acetolactate (S2AL) to yield (R)-2,3-dihydroxy-isovalerate. In the isomerase reaction, S2AL is rearranged via a Mg-dependent methyl migration to produce 3-hydroxy-3-methyl-2-ketobutyrate (HMKB). In the reductase reaction, this 2-ketoacid undergoes a metal-dependent reduction by NADPH to yield (R)-2,3-dihydroxy-isovalerate.
  Evidence for the pathway: by sequence model
Step 3 of 4: Dihydroxy-acid dehydratase 1, gene ilvD1 (MA_1802), UniProt Q8TPV2, EC 4.2.1.9
  (2R)-2,3-dihydroxy-3-methylbutanoate => 3-methyl-2-oxobutanoate + H2O [RHEA:24809]
  (2R,3R)-2,3-dihydroxy-3-methylpentanoate => (S)-3-methyl-2-oxopentanoate + H2O [RHEA:27694]
  Cofactors: [2Fe-2S] cluster, Mg(2+)
  Function: Functions in the biosynthesis of branched-chain amino acids. Catalyzes the dehydration of (2R,3R)-2,3-dihydroxy-3-methylpentanoate (2,3-dihydroxy-3-methylvalerate) into 2-oxo-3-methylpentanoate (2-oxo-3-methylvalerate) and of (2R)-2,3-dihydroxy-3-methylbutanoate (2,3-dihydroxyisovalerate) into 2-oxo-3-methylbutanoate (2-oxoisovalerate), the penultimate precursor to L-isoleucine and L-valine, respectively.
  Evidence for the pathway: by sequence model
Step 3 of 4: Dihydroxy-acid dehydratase 2, gene ilvD2 (MA_3373), UniProt Q8TKM8, EC 4.2.1.9
  (2R)-2,3-dihydroxy-3-methylbutanoate => 3-methyl-2-oxobutanoate + H2O [RHEA:24809]
  (2R,3R)-2,3-dihydroxy-3-methylpentanoate => (S)-3-methyl-2-oxopentanoate + H2O [RHEA:27694]
  Cofactors: [2Fe-2S] cluster, Mg(2+)
  Evidence for the pathway: by sequence model

Pathway: L-isoleucine biosynthesis (amino-acid biosynthesis) in Methanosarcina acetivorans (strain ATCC 35395 / DSM 2834 / JCM 12185 / C2A).
